Delta(4)-3-oxosteroid 5beta-reductase
Rhea reaction RHEA:46636

Enzyme classification: EC 1.3.1.3, Delta(4)-3-oxosteroid 5beta-reductase
Equation: 5beta-dihydrotestosterone + NADP(+) = testosterone + NADPH + H(+)
Left side:
- 5beta-dihydrotestosterone [5β-dihydrotestosterone]: CHEBI:2150; formula C19H30O2, charge 0; SMILES C[C@]12CCC(=O)C[C@H]1CC[C@@H]1[C@@H]2CC[C@]2(C)[C@@H](O)CC[C@@H]12
- NADP(+) [NADP(3−)]: CHEBI:58349; formula C21H25N7O17P3, charge -3; SMILES NC(=O)c1ccc[n+]([C@@H]2O[C@H](COP(=O)([O-])OP(=O)([O-])OC[C@H]3O[C@@H](n4cnc5c(N)ncnc54)[C@H](OP(=O)([O-])[O-])[C@@H]3O)[C@@H](O)[C@H]2O)c1
Right side:
- testosterone: CHEBI:17347; formula C19H28O2, charge 0; SMILES C[C@]12CC[C@H]3[C@@H](CCC4=CC(=O)CC[C@@]43C)[C@@H]1CC[C@@H]2O
- NADPH [NADPH(4−)]: CHEBI:57783; formula C21H26N7O17P3, charge -4; SMILES NC(=O)C1=CN([C@@H]2O[C@H](COP(=O)([O-])OP(=O)([O-])OC[C@H]3O[C@@H](n4cnc5c(N)ncnc54)[C@H](OP(=O)([O-])[O-])[C@@H]3O)[C@@H](O)[C@H]2O)C=CC1
- H(+) [hydron]: CHEBI:15378; formula H, charge 1; SMILES [H+]
Reaction SMILES (left to right): [H][C@]12CC[C@]3([H])[C@]([H])(CC[C@]4(C)[C@@H](O)CC[C@@]34[H])[C@@]1(C)CCC(=O)C2.NC(=O)C1=CC=C[N+]([C@@H]2O[C@H](COP(=O)([O-])OP(=O)([O-])OC[C@H]3O[C@@H](N4C=NC5=C4N=CN=C5N)[C@H](OP(=O)([O-])[O-])[C@@H]3O)[C@@H](O)[C@H]2O)=C1>>[H][C@@]12CCC3=CC(=O)CC[C@]3(C)[C@@]1([H])CC[C@]1(C)[C@@H](O)CC[C@@]21[H].NC(=O)C1=CN([C@@H]2O[C@H](COP(=O)([O-])OP(=O)([O-])OC[C@H]3O[C@@H](N4C=NC5=C4N=CN=C5N)[C@H](OP(=O)([O-])[O-])[C@@H]3O)[C@@H](O)[C@H]2O)C=CC1.[H+]
Status: approved, chemically balanced.
Gene Ontology function: GO:0047787 Delta4-3-oxosteroid 5beta-reductase activity
Cross-references: KEGG R02498
Specific form of: a 3-oxo-5beta-steroid + NADP(+) = a 3-oxo-Delta(4)-steroid + NADPH + H(+) (RHEA:54412)

Enzymes curated in Swiss-Prot (4 proteins, 4 organisms):
- Homo sapiens (Human): AKR1D1, Aldo-keto reductase family 1 member D1 (P51857; experimental; PMID:11342103, PMID:20522910, PMID:21255593, PMID:7508385)
- Mus musculus (Mouse): Akr1d1, Aldo-keto reductase family 1 member D1 (Q8VCX1; physiological direction left-to-right; by similarity)
- Oryctolagus cuniculus (Rabbit): AKR1D1, Aldo-keto reductase family 1 member D1 (Q9TV64; physiological direction left-to-right; by similarity)
- Rattus norvegicus (Rat): Akr1d1, Aldo-keto reductase family 1 member D1 (P31210; physiological direction left-to-right; by similarity)

Literature: PMID:7508385, PMID:21255593, PMID:20522910
